Ortholog: regenerating islet-derived protein 4
KEGG ortholog K22244
Symbol: REG4

## Pathways
* Gastric cancer (map05226)

## Functional classification
* KEGG Orthology (KO) > Brite Hierarchies > Protein families: metabolism > Peptidases and inhibitors
* KEGG Orthology (KO) > Brite Hierarchies > Protein families: signaling and cellular processes > Lectins
* Peptidases and inhibitors > Peptidase inhibitors > Family I63
* Lectins > C-Type lectins > Others

## Genes in model organisms
* Homo sapiens (human): REG4
* Mus musculus (house mouse): Reg4
* Rattus norvegicus (rat): Reg4

## References
* Hartupee JC et al. Isolation and characterization of a cDNA encoding a novel member of the human regenerating protein family: Reg IV. Biochim Biophys Acta 1518:287-93 (2001) doi:10.1016/S0167-4781(00)00284-0
